Reaction: H(+) [side 1] + ADP [side 1] + fagopyritol A3 [side 1] + phosphate [side 1] = ATP [side 1] + fagopyritol A3 [side 2] + H2O [side 1]
Mass and charge balanced. Transport between compartments.
Compounds:
- H(+) (MNXM1; mnx:PROTON), H, charge 1, SMILES [H+]
- ADP (MNXM40333; chebi:456216), C10H12N5O10P2, charge -3, SMILES NC1=NC=NC2=C1N=CN2[C@@H]1O[C@H](COP(=O)([O-])OP(=O)([O-])[O-])[C@@H](O)[C@H]1O
- fagopyritol A3 (MNXM731780; metacycM:CPD-8258), C24H42O21, charge 0, SMILES OC[C@H]1O[C@H](OC[C@H]2O[C@H](OC[C@H]3O[C@H](O[C@H]4[C@H](O)[C@@H](O)[C@@H](O)[C@H](O)[C@@H]4O)[C@H](O)[C@@H](O)[C@H]3O)[C@H](O)[C@@H](O)[C@H]2O)[C@H](O)[C@@H](O)[C@H]1O
- phosphate (MNXM9; chebi:43474), HO4P, charge -2, SMILES [H]OP(=O)([O-])[O-]
- ATP (MNXM3; chebi:30616), C10H12N5O13P3, charge -4, SMILES NC1=NC=NC2=C1N=CN2[C@@H]1O[C@H](COP(=O)([O-])OP(=O)([O-])OP(=O)([O-])[O-])[C@@H](O)[C@H]1O
- H2O (WATER; mnx:WATER), H2O, charge 0, SMILES [H]O[H]

The same reaction in each source database:
- ModelSEED: H2O [inside] + ATP [inside] + O-alpha-D-galactopyranosyl-(1->6)-O-alpha-D-galactopyranosyl-(1->6)-O-alpha-D-galactopyranosyl-(1->3)-1D-chiro-inositol [outside] = ADP [inside] + Phosphate [inside] + H+ [inside] + O-alpha-D-galactopyranosyl-(1->6)-O-alpha-D-galactopyranosyl-(1->6)-O-alpha-D-galactopyranosyl-(1->3)-1D-chiro-inositol [inside]

Names: ATP phosphohydrolase (disaccharide-importing); 3.6.3.18-RXN.ce.metaexp.CPD-8258_CPD-8258; oligosaccharide-transporting ATPase
EC numbers: 3.6.3.18 (Transferred entry: 7.5.2.2)
Source identifiers: ModelSEED rxn18568
MetaNetX MNXR174887
